# O-Carbamoyl-deacetylcephalosporin C + 2-Oxoglutarate + Oxygen <=> 7a-Hydroxy-O-carbamoyl-deacetylcephalosporin C + Succinate + CO2
KEGG reaction R05302

[Equation]
O-Carbamoyl-deacetylcephalosporin C + 2-Oxoglutarate + Oxygen <=> 7a-Hydroxy-O-carbamoyl-deacetylcephalosporin C + Succinate + CO2

[Compounds]
- Oxygen (C00007, O2)
- CO2 (C00011, CO2)
- 2-Oxoglutarate (C00026, C5H6O5)
- Succinate (C00042, C4H6O4)
- O-Carbamoyl-deacetylcephalosporin C (C06568, C15H20N4O8S)
- 7a-Hydroxy-O-carbamoyl-deacetylcephalosporin C (C06569, C15H20N4O9S)

[Substrate-product pairs]
- O-Carbamoyl-deacetylcephalosporin C / 7a-Hydroxy-O-carbamoyl-deacetylcephalosporin C (RC01323)

[Pathways]
- Penicillin and cephalosporin biosynthesis (map00311)
- Metabolic pathways (map01100)
- Biosynthesis of secondary metabolites (map01110)

[Modules]
- Cephamycin C biosynthesis, aminoadipate + cycteine + valine => cephamycin C (M00673)
